CHTF8: pathway-derived functional interactions
Reactome functional interaction network. Organism: Homo sapiens.

CHTF8 is functionally linked, without direction, to [same complex, shared input] CHTF18, DSCC1, RFC2, RFC3, RFC4, RFC5.